A drug

[Efficacy]
- Replenisher (gamma-globulin)

Name of this drug: Freeze-dried ion-exchange-resin treated human normal immunoglobulin
KEGG drug D08785
Also called: Gammagard (TN)

[Classification]
- Anatomical Therapeutic Chemical (ATC) classification > J ANTIINFECTIVES FOR SYSTEMIC USE > J06 IMMUNE SERA AND IMMUNOGLOBULINS > J06B IMMUNOGLOBULINS > J06BA Immunoglobulins, normal human > J06BA02 Immunoglobulins, normal human, for intravascular adm.
- Therapeutic category of drugs in Japan > 6  Agents against pathologic organisms and parasites > 63  Biological preparations > 634  Human blood preparations > 6343  Plasma preparations

[Comment]
- Therapeutic category: 6343
- ATC code: J06BA02
- Product: D08785<JP/US>

[Cross-references]
- PubChem: 96025468
